# The Tumor-associated Calcium Signal Transducer 2 (TACSTD2) Family (TC 8.A.237)

Transporter Classification Database family. Class 8: Accessory Factors Involved in Transport; subclass 8.A: Auxiliary transport proteins. 3 transport systems.

8.A.237.1.1  TROP2 (SIDT1, TACSTD2) plays a role in tumor supression in epithelial cancers. It is 323 aas long with one N-terminal TMS and one C-terminal TMS. See family description for details.
Example: TROP2 of Homo sapiens
Protein: TACSTD2 (P09758) - Tumor-associated calcium signal transducer 2 - Homo sapiens (Human) - 1 TMS - Membrane / Single-pass type I membrane protein

8.A.237.1.2  Epithelial cell adhesion molecule ECAM, precursor of 314 aas and 2 TMSs, N- and C-terminal.
Example: ECAM of Homo sapiens
Protein: NP_002345.2 - epithelial cell adhesion molecule precursor - Homo sapiens - 1 TMS

8.A.237.1.3  Insulin-like growth factor-binding protein 6a, ILGF, of 198 aas and 1 N-terminal TMS.
Example: ILGF of Pygocentrus natterer
Protein: XP_017548242.1 - insulin-like growth factor-binding protein 6a - Pygocentrus nattereri